Apoc4, apolipoprotein C-IV (Mus musculus)
=========================================

Lipid-related gene in the LIPID MAPS Proteome Database (LMP000097). Gene ID 11425. UniProt Q61268.

Synonyms: Acl
Alternate names: apolipoprotein C-IV; apo-CIV; apoC-IV; apolipoprotein C4; apolipoprotein C2 linked; apolipoprotein C2-linked
Map Location: 7 A3 7 9.94 cM
Function: May participate in lipoprotein metabolism.
Similarity: Belongs to the apolipoprotein C4 family. {ECO:0000305}.
Subcellular Location: Secreted.
Tissue Specificity: Expressed by the liver and secreted in plasma.
GO process: lipid transport (IEA); positive regulation of sequestering of triglyceride (IEA); triglyceride homeostasis (IEA)
GO component: high-density lipoprotein particle (IEA); very-low-density lipoprotein particle (IDA)
Domains: Apolipoprotein C-IV